C1b-C1c:*-C1b:C6a+N1a-C6a+N1a
KEGG reaction class RC00112 (atom-type changes at the reaction centre, the different atoms and the matched atoms)

Substrate-product pairs
- Glycine / L-Serine

Reactions
- 5,10-Methylenetetrahydrofolate + Glycine + H2O <=> Tetrahydrofolate + L-Serine (R00945)
- L-Serine + 5,6,7,8-Tetrahydromethanopterin <=> 5,10-Methylenetetrahydromethanopterin + Glycine + H2O (R09099)

Pathways
- Glycine, serine and threonine metabolism (rn00260)
- Cyanoamino acid metabolism (rn00460)
- Glyoxylate and dicarboxylate metabolism (rn00630)
- One carbon pool by folate (rn00670)
- Methane metabolism (rn00680)
- Metabolic pathways (rn01100)
- Biosynthesis of secondary metabolites (rn01110)
- Microbial metabolism in diverse environments (rn01120)
- Carbon metabolism (rn01200)
- Biosynthesis of amino acids (rn01230)

Orthologs
- glycine hydroxymethyltransferase [EC:2.1.2.1] (K00600)
